Curated chemical-gene interactions, Comparative Toxicogenomics Database
Organism: Tigriopus japonicus

Interactions in context:
- GSR protein affects the metabolism of [Glutathione Disulfide co-treated with the compound] (PMID 17079028)

Compound: NADP (MeSH D009249)
